SOL3 (SGD:S000001206)
Organism: Saccharomyces cerevisiae S288C
Type: Gene Ontology causal activity model

Annotated activities:
- SOL3 has 6-phosphogluconolactonase activity [genetic interaction: PMID 15454531]
- SOL3 acts in pentose-phosphate shunt, oxidative branch [curator inference: PMID 15454531]
Other statements:
- SOL3 (located in cytoplasm) [high throughput direct assay: PMID 14562095]
- SOL3 (located in nucleus) [high throughput direct assay: PMID 14562095]